# EIF3D
Organism: Homo sapiens
Identifier: O15371
Protein name: Eukaryotic translation initiation factor 3 subunit D

Regulation collected from pathway and interaction resources:
ATM (Serine-protein kinase ATM) acts on EIF3D [SPIKE; PMID 17525332]
EIF5 (Eukaryotic translation initiation factor 5) activates EIF3D [HPRD, Wang; PMID 11331597]
Signalling regulators without a cited paper, each activates EIF3D: MLST8, MTOR, RPTOR [Wang]
Binding partners, no direction known: EIF3A [HINT, InnateDB, IntAct, SPIKE, Wang; PMID 17353931, 23623729, 33961781, 35271311, 37802027, 18628297, 17145710]; EIF3B [HINT, InnateDB, IntAct, Wang; PMID 18628297, 33961781, 35271311, 34819669]; EIF3C [HINT, InnateDB, Wang; PMID 23623729, 32680882, 32883864, 33289941, 33961781, 35489072, 37802027, 38287194, 38641729, 18628297]; EIF3E [DIP, HINT, InnateDB, IntAct, Wang; PMID 18599441, 23623729, 20890303, 32680882, 32883864, 33289941, 33961781, 35489072, 37802027, 38287194, 38641729, 18628297]; EIF3F [HINT, InnateDB, Wang; PMID 23623729, 33961781, 18628297]; EIF3G [HINT, HPRD, InnateDB, Lit-BM-17, Wang; PMID 33961781, 35271311, 9822659, 18628297, 22190034, 26186194]; EIF3H [HINT, InnateDB, Wang; PMID 19615732, 23623729, 33961781, 18628297]; EIF3I [HINT, InnateDB, Wang; PMID 33961781, 35271311, 18628297]; EIF3J [HPRD, InnateDB, Wang; PMID 9822659, 18628297]; EIF3K [HINT, Wang; PMID 23623729, 33961781]; EIF3L [HINT, HPRD, Wang; PMID 23623729, 33961781, 35271311, 11590142]; EIF3M [HINT, Wang; PMID 23623729, 33961781]; HOMER3 [HuRI, IntAct; PMID 25416956, 32296183]; PHLDA1 [HPRD, Lit-BM-17, SPIKE; PMID 11369516]; SRC [DOMINO, SPIKE; PMID 17474147]; TRIM27 [HuRI, IntAct; PMID 25416956, 32296183]

Intercellular roles and location: intracellular